Canx (calnexin)
Rattus norvegicus, PhosphoSitePlus regulatory sites

Protein type: Calcium-binding; Endoplasmic reticulum; Membrane protein, integral; Motility/polarity/chemotaxis
UniProt: P35565

Modified sites with a known effect (1):
- S563 phosphorylation: EEDGGTGsQDEEDSK | function: molecular association, regulation; activity, inhibited | protein binding: SERCA2 (induced) | note: inhibition of cytosolic Ca2+ waves | PMID 10851021
